ModelSEED biochemistry: EC 1.18.99

6 reactions.

rxn08734 | hydrogenase (ubiquinone-8: 2 protons) (periplasm) | 2 H+ [inside] + H2 [inside] + Ubiquinone-8 [inside] => 2 H+ [outside] + Ubiquinol-8 [inside] | EC 1.18.99.1; BiGG HYD1, HYD1pp; Rhea 29059, 29060, 29061, 29062; also called hydrogenase (ubiquinone-8: 2 protons)
rxn08735 | Hydrogenase (menaquinone8: 2 protons) (periplasm) | 2 H+ [inside] + H2 [inside] + Menaquinone 8 [inside] => 2 H+ [outside] + Menaquinol 8 [inside] | EC 1.18.99.1; BiGG HYD2, HYD2pp; Rhea 29051, 29052, 29053, 29054; also called Hydrogenase (menaquinone8: 2 protons)
rxn08736 | Hydrogenase (Demethylmenaquinone-8: 2 protons) (periplasm) | 2 H+ [inside] + H2 [inside] + 2-Demethylmenaquinone 8 [inside] => 2 H+ [outside] + 2-Demethylmenaquinol 8 [inside] | EC 1.18.99.1; BiGG HYD3, HYD3pp; also called Hydrogenase (Demethylmenaquinone-8: 2 protons)
rxn10117 | Hydrogenase (Demethylmenaquinone-8: 2 protons) | 2 H+ [inside] + H2 [inside] + 2-Demethylmenaquinone 8 [inside] => 2 H+ [outside] + 2-Demethylmenaquinol 8 [inside] | EC 1.18.99.1; BiGG HYD3, HYD3pp; obsolete duplicate of rxn08736
rxn10118 | hydrogenase (ubiquinone-8: 2 protons) | 2 H+ [inside] + H2 [inside] + Ubiquinone-8 [inside] => 2 H+ [outside] + Ubiquinol-8 [inside] | EC 1.18.99.1; BiGG HYD1, HYD1pp; Rhea 29059, 29060, 29061, 29062; obsolete duplicate of rxn08734
rxn10119 | Hydrogenase (menaquinone8: 2 protons) | 2 H+ [inside] + H2 [inside] + Menaquinone 8 [inside] => 2 H+ [outside] + Menaquinol 8 [inside] | EC 1.18.99.1; BiGG HYD2, HYD2pp; Rhea 29051, 29052, 29053, 29054; obsolete duplicate of rxn08735